Text mining of the figure suggests these Homo sapiens genes: ERN1, GDF10, HSPA5, DDIT3, EIF2AK3, MAP3K5, MAPK8, MAPK9, MAPK10, XBP1, XBP1P1, TP53, TP63, TP73

Caption: Misfolded protein initiate BiP/IRE1α signaling and BiP/PERK/CHOP signaling in the ER leading to neuronal death mediated by p53 and caspase-12. IRE1 Inositol-requiring enzyme type 1, XBP1 X-box binding protein 1, BiP Binding immunoglobulin protein, CHOP CCAAT/enhancer binding proteins homologous protein, PERK Protein kinase R (PKR)-like endoplasmic reticulum kinase; eukaryotic initiation factor-2α (eIF2α), JNK c-Jun N-terminal kinase, ASK1 Apoptosis signal-regulating kinase 1, p53 Tumor protein P53. Double-sided orange rectangle represents a molecular pathway within a cell; black arrow represents signal propagation, small dark blue rectangle represents a protein or enzyme; purple lozenge represents mRNA; and, small pink rectangle represents mutated protein/enzyme
Paper: A molecular systems architecture of neuromuscular junction in amyotrophic lateral sclerosis. V. A. Shiva Ayyadurai, et al. NPJ Syst Biol Appl. 2025;11(NA). PMC11914587, F4
Pathway figure: ER stress signaling leading to neuronal apoptosis
